arsenic-phytochelatin 3 (cpd46641) in ModelSEED biochemistry

formula C26H35AsN7O14S3, charge -3, mass 840.702; SMILES [NH3+][C@@H](CCC(=O)N[C@H]1CS[As]2SC[C@H](NC(=O)CC[C@@H](C(=O)[O-])NC1=O)C(=O)N[C@@H](C(=O)[O-])CCC(=O)N[C@@H](C(=O)NCC(=O)[O-])CS2)C(=O)[O-]; InChIKey JMWFRADNOZWWRR-PCXUGDDNSA-K

Synonyms: AsIII-PC3; arsenic-PC3

MetaCyc CPD-24349

Formed in:
- H2O [inside] + ATP [inside] + arsenic-phytochelatin 3 [inside] => ADP [inside] + Phosphate [inside] + H+ [inside] + arsenic-phytochelatin 3 [outside] (rxn58524)
- H+ + Arsenite + phytochelatin 3 => 3 H2O + arsenic-phytochelatin 3 (rxn59793)